Pathway figure: Genome of the Softshell Clam Mya arenaria and the Evolution of Apoptosis
Paper: The Genome of the Softshell Clam Mya arenaria and the Evolution of Apoptosis. David C Plachetzki, et al. Genome Biol Evol. 2020 Oct;12(10):1681-1693. PMC7531772, F5
Possible Homo sapiens genes, matched automatically to the figure's text: FADD, TRAF2, CASP12, GZMB, FAS, CASP8, DAXX, EIF2A, CASP10, CAD, TRADD, ATF4, BID, CASP2, CASP9, BAX, AIP, DIABLO, HTRA2, ENDOG, BAD, ATM, NGF, PDK1, HRAS, HRK

Caption: The functional implications of the evolutionary dynamics of the apoptosis gene set. Top. The KEGG apoptosis human pathway is shown redrawn from (). Genes that are significantly depleted in ecdysozoans are highlighted in yellow. This analysis shows that the genes depleted in ecdysozoans function in every aspect of apoptosis including external signaling, mitochondrial disruption, and DNA fragmentation.
